Curated chemical-gene interactions, Comparative Toxicogenomics Database (part 3 of 16)
Organism: Mus musculus

- [the compound co-treated with 2,5,2',5'-tetrachlorobiphenyl co-treated with 2,4,5,2',5'-pentachlorobiphenyl co-treated with 2,2',3',4,4',5-hexachlorobiphenyl co-treated with 2,4,5,2',4',5'-hexachlorobiphenyl co-treated with PCB 180] results in increased expression of CD300LD mRNA (PMID 25510870)
- [the compound co-treated with 2,5,2',5'-tetrachlorobiphenyl co-treated with 2,4,5,2',5'-pentachlorobiphenyl co-treated with 2,2',3',4,4',5-hexachlorobiphenyl co-treated with 2,4,5,2',4',5'-hexachlorobiphenyl co-treated with PCB 180] results in decreased expression of CD320 mRNA (PMID 25510870)
- [the compound co-treated with 2,5,2',5'-tetrachlorobiphenyl co-treated with 2,4,5,2',5'-pentachlorobiphenyl co-treated with 2,2',3',4,4',5-hexachlorobiphenyl co-treated with 2,4,5,2',4',5'-hexachlorobiphenyl co-treated with PCB 180] results in increased expression of CD6 mRNA (PMID 25510870)
- [the compound co-treated with 2,5,2',5'-tetrachlorobiphenyl co-treated with 2,4,5,2',5'-pentachlorobiphenyl co-treated with 2,2',3',4,4',5-hexachlorobiphenyl co-treated with 2,4,5,2',4',5'-hexachlorobiphenyl co-treated with PCB 180] results in decreased expression of CD70 mRNA (PMID 25510870)
- [the compound co-treated with 2,5,2',5'-tetrachlorobiphenyl co-treated with 2,4,5,2',5'-pentachlorobiphenyl co-treated with 2,2',3',4,4',5-hexachlorobiphenyl co-treated with 2,4,5,2',4',5'-hexachlorobiphenyl co-treated with PCB 180] results in increased expression of CD80 mRNA (PMID 25510870)
- [the compound co-treated with 2,5,2',5'-tetrachlorobiphenyl co-treated with 2,4,5,2',5'-pentachlorobiphenyl co-treated with 2,2',3',4,4',5-hexachlorobiphenyl co-treated with 2,4,5,2',4',5'-hexachlorobiphenyl co-treated with PCB 180] results in decreased expression of CD8A mRNA (PMID 25510870)
- [the compound co-treated with 2,5,2',5'-tetrachlorobiphenyl co-treated with 2,4,5,2',5'-pentachlorobiphenyl co-treated with 2,2',3',4,4',5-hexachlorobiphenyl co-treated with 2,4,5,2',4',5'-hexachlorobiphenyl co-treated with PCB 180] results in increased expression of CD93 mRNA (PMID 25510870)
- [the compound co-treated with 2,5,2',5'-tetrachlorobiphenyl co-treated with 2,4,5,2',5'-pentachlorobiphenyl co-treated with 2,2',3',4,4',5-hexachlorobiphenyl co-treated with 2,4,5,2',4',5'-hexachlorobiphenyl co-treated with PCB 180] results in increased expression of CD96 mRNA (PMID 25510870)
- [the compound co-treated with 2,5,2',5'-tetrachlorobiphenyl co-treated with 2,4,5,2',5'-pentachlorobiphenyl co-treated with 2,2',3',4,4',5-hexachlorobiphenyl co-treated with 2,4,5,2',4',5'-hexachlorobiphenyl co-treated with PCB 180] results in increased expression of CDC20 mRNA (PMID 25510870)
- [the compound co-treated with 2,5,2',5'-tetrachlorobiphenyl co-treated with 2,4,5,2',5'-pentachlorobiphenyl co-treated with 2,2',3',4,4',5-hexachlorobiphenyl co-treated with 2,4,5,2',4',5'-hexachlorobiphenyl co-treated with PCB 180] results in increased expression of CDC25B mRNA (PMID 25510870)
- [the compound co-treated with 2,5,2',5'-tetrachlorobiphenyl co-treated with 2,4,5,2',5'-pentachlorobiphenyl co-treated with 2,2',3',4,4',5-hexachlorobiphenyl co-treated with 2,4,5,2',4',5'-hexachlorobiphenyl co-treated with PCB 180] results in increased expression of CDC25C mRNA (PMID 25510870)
- [the compound co-treated with 2,5,2',5'-tetrachlorobiphenyl co-treated with 2,4,5,2',5'-pentachlorobiphenyl co-treated with 2,2',3',4,4',5-hexachlorobiphenyl co-treated with 2,4,5,2',4',5'-hexachlorobiphenyl co-treated with PCB 180] results in decreased expression of CDC42BPA mRNA (PMID 25510870)
- [the compound co-treated with 2,5,2',5'-tetrachlorobiphenyl co-treated with 2,4,5,2',5'-pentachlorobiphenyl co-treated with 2,2',3',4,4',5-hexachlorobiphenyl co-treated with 2,4,5,2',4',5'-hexachlorobiphenyl co-treated with PCB 180] results in increased expression of CDC6 mRNA (PMID 25510870)
- [the compound co-treated with 2,5,2',5'-tetrachlorobiphenyl co-treated with 2,4,5,2',5'-pentachlorobiphenyl co-treated with 2,2',3',4,4',5-hexachlorobiphenyl co-treated with 2,4,5,2',4',5'-hexachlorobiphenyl co-treated with PCB 180] results in increased expression of CDCA2 mRNA (PMID 25510870)
- [the compound co-treated with 2,5,2',5'-tetrachlorobiphenyl co-treated with 2,4,5,2',5'-pentachlorobiphenyl co-treated with 2,2',3',4,4',5-hexachlorobiphenyl co-treated with 2,4,5,2',4',5'-hexachlorobiphenyl co-treated with PCB 180] results in increased expression of CDCA3 mRNA (PMID 25510870)
- [the compound co-treated with 2,5,2',5'-tetrachlorobiphenyl co-treated with 2,4,5,2',5'-pentachlorobiphenyl co-treated with 2,2',3',4,4',5-hexachlorobiphenyl co-treated with 2,4,5,2',4',5'-hexachlorobiphenyl co-treated with PCB 180] results in increased expression of CDCA5 mRNA (PMID 25510870)
- [the compound co-treated with 2,5,2',5'-tetrachlorobiphenyl co-treated with 2,4,5,2',5'-pentachlorobiphenyl co-treated with 2,2',3',4,4',5-hexachlorobiphenyl co-treated with 2,4,5,2',4',5'-hexachlorobiphenyl co-treated with PCB 180] results in increased expression of CDCA7L mRNA (PMID 25510870)
- [the compound co-treated with 2,5,2',5'-tetrachlorobiphenyl co-treated with 2,4,5,2',5'-pentachlorobiphenyl co-treated with 2,2',3',4,4',5-hexachlorobiphenyl co-treated with 2,4,5,2',4',5'-hexachlorobiphenyl co-treated with PCB 180] results in increased expression of CDCA8 mRNA (PMID 25510870)
- [the compound co-treated with 2,5,2',5'-tetrachlorobiphenyl co-treated with 2,4,5,2',5'-pentachlorobiphenyl co-treated with 2,2',3',4,4',5-hexachlorobiphenyl co-treated with 2,4,5,2',4',5'-hexachlorobiphenyl co-treated with PCB 180] results in decreased expression of CDH18 mRNA (PMID 25510870)
- [the compound co-treated with 2,5,2',5'-tetrachlorobiphenyl co-treated with 2,4,5,2',5'-pentachlorobiphenyl co-treated with 2,2',3',4,4',5-hexachlorobiphenyl co-treated with 2,4,5,2',4',5'-hexachlorobiphenyl co-treated with PCB 180] results in decreased expression of CDH22 mRNA (PMID 25510870)
- [the compound co-treated with 2,5,2',5'-tetrachlorobiphenyl co-treated with 2,4,5,2',5'-pentachlorobiphenyl co-treated with 2,2',3',4,4',5-hexachlorobiphenyl co-treated with 2,4,5,2',4',5'-hexachlorobiphenyl co-treated with PCB 180] results in decreased expression of CDH23 mRNA (PMID 25510870)
- [the compound co-treated with 2,5,2',5'-tetrachlorobiphenyl co-treated with 2,4,5,2',5'-pentachlorobiphenyl co-treated with 2,2',3',4,4',5-hexachlorobiphenyl co-treated with 2,4,5,2',4',5'-hexachlorobiphenyl co-treated with PCB 180] results in increased expression of CDH5 mRNA (PMID 25510870)
- [the compound co-treated with 2,5,2',5'-tetrachlorobiphenyl co-treated with 2,4,5,2',5'-pentachlorobiphenyl co-treated with 2,2',3',4,4',5-hexachlorobiphenyl co-treated with 2,4,5,2',4',5'-hexachlorobiphenyl co-treated with PCB 180] results in decreased expression of CDH7 mRNA (PMID 25510870)
- [the compound co-treated with 2,5,2',5'-tetrachlorobiphenyl co-treated with 2,4,5,2',5'-pentachlorobiphenyl co-treated with 2,2',3',4,4',5-hexachlorobiphenyl co-treated with 2,4,5,2',4',5'-hexachlorobiphenyl co-treated with PCB 180] results in decreased expression of CDH8 mRNA (PMID 25510870)
- [the compound co-treated with 2,5,2',5'-tetrachlorobiphenyl co-treated with 2,4,5,2',5'-pentachlorobiphenyl co-treated with 2,2',3',4,4',5-hexachlorobiphenyl co-treated with 2,4,5,2',4',5'-hexachlorobiphenyl co-treated with PCB 180] results in increased expression of CDK1 mRNA (PMID 25510870)
- [the compound co-treated with 2,5,2',5'-tetrachlorobiphenyl co-treated with 2,4,5,2',5'-pentachlorobiphenyl co-treated with 2,2',3',4,4',5-hexachlorobiphenyl co-treated with 2,4,5,2',4',5'-hexachlorobiphenyl co-treated with PCB 180] results in increased expression of CDK2 mRNA (PMID 25510870)
- [the compound co-treated with 2,5,2',5'-tetrachlorobiphenyl co-treated with 2,4,5,2',5'-pentachlorobiphenyl co-treated with 2,2',3',4,4',5-hexachlorobiphenyl co-treated with 2,4,5,2',4',5'-hexachlorobiphenyl co-treated with PCB 180] results in increased expression of CDK6 mRNA (PMID 25510870)
- [the compound co-treated with 2,5,2',5'-tetrachlorobiphenyl co-treated with 2,4,5,2',5'-pentachlorobiphenyl co-treated with 2,2',3',4,4',5-hexachlorobiphenyl co-treated with 2,4,5,2',4',5'-hexachlorobiphenyl co-treated with PCB 180] results in decreased expression of CDON mRNA (PMID 25510870)
- [the compound co-treated with 2,5,2',5'-tetrachlorobiphenyl co-treated with 2,4,5,2',5'-pentachlorobiphenyl co-treated with 2,2',3',4,4',5-hexachlorobiphenyl co-treated with 2,4,5,2',4',5'-hexachlorobiphenyl co-treated with PCB 180] results in increased expression of CDT1 mRNA (PMID 25510870)
- [the compound co-treated with 2,5,2',5'-tetrachlorobiphenyl co-treated with 2,4,5,2',5'-pentachlorobiphenyl co-treated with 2,2',3',4,4',5-hexachlorobiphenyl co-treated with 2,4,5,2',4',5'-hexachlorobiphenyl co-treated with PCB 180] results in decreased expression of CEACAM11 mRNA (PMID 25510870)
- [the compound co-treated with 2,5,2',5'-tetrachlorobiphenyl co-treated with 2,4,5,2',5'-pentachlorobiphenyl co-treated with 2,2',3',4,4',5-hexachlorobiphenyl co-treated with 2,4,5,2',4',5'-hexachlorobiphenyl co-treated with PCB 180] results in increased expression of CECR2 mRNA (PMID 25510870)
- [the compound co-treated with 2,5,2',5'-tetrachlorobiphenyl co-treated with 2,4,5,2',5'-pentachlorobiphenyl co-treated with 2,2',3',4,4',5-hexachlorobiphenyl co-treated with 2,4,5,2',4',5'-hexachlorobiphenyl co-treated with PCB 180] results in decreased expression of CELA1 mRNA (PMID 25510870)
- [the compound co-treated with 2,5,2',5'-tetrachlorobiphenyl co-treated with 2,4,5,2',5'-pentachlorobiphenyl co-treated with 2,2',3',4,4',5-hexachlorobiphenyl co-treated with 2,4,5,2',4',5'-hexachlorobiphenyl co-treated with PCB 180] results in increased expression of CELF1 mRNA (PMID 25510870)
- [the compound co-treated with 2,5,2',5'-tetrachlorobiphenyl co-treated with 2,4,5,2',5'-pentachlorobiphenyl co-treated with 2,2',3',4,4',5-hexachlorobiphenyl co-treated with 2,4,5,2',4',5'-hexachlorobiphenyl co-treated with PCB 180] results in increased expression of CELSR2 mRNA (PMID 25510870)
- [the compound co-treated with 2,5,2',5'-tetrachlorobiphenyl co-treated with 2,4,5,2',5'-pentachlorobiphenyl co-treated with 2,2',3',4,4',5-hexachlorobiphenyl co-treated with 2,4,5,2',4',5'-hexachlorobiphenyl co-treated with PCB 180] results in increased expression of CELSR3 mRNA (PMID 25510870)
- [the compound co-treated with 2,5,2',5'-tetrachlorobiphenyl co-treated with 2,4,5,2',5'-pentachlorobiphenyl co-treated with 2,2',3',4,4',5-hexachlorobiphenyl co-treated with 2,4,5,2',4',5'-hexachlorobiphenyl co-treated with PCB 180] results in increased expression of CEMIP mRNA (PMID 25510870)
- [the compound co-treated with 2,5,2',5'-tetrachlorobiphenyl co-treated with 2,4,5,2',5'-pentachlorobiphenyl co-treated with 2,2',3',4,4',5-hexachlorobiphenyl co-treated with 2,4,5,2',4',5'-hexachlorobiphenyl co-treated with PCB 180] results in increased expression of CENPE mRNA (PMID 25510870)
- [the compound co-treated with 2,5,2',5'-tetrachlorobiphenyl co-treated with 2,4,5,2',5'-pentachlorobiphenyl co-treated with 2,2',3',4,4',5-hexachlorobiphenyl co-treated with 2,4,5,2',4',5'-hexachlorobiphenyl co-treated with PCB 180] results in increased expression of CENPF mRNA (PMID 25510870)
- [the compound co-treated with 2,5,2',5'-tetrachlorobiphenyl co-treated with 2,4,5,2',5'-pentachlorobiphenyl co-treated with 2,2',3',4,4',5-hexachlorobiphenyl co-treated with 2,4,5,2',4',5'-hexachlorobiphenyl co-treated with PCB 180] results in increased expression of CENPH mRNA (PMID 25510870)
- [the compound co-treated with 2,5,2',5'-tetrachlorobiphenyl co-treated with 2,4,5,2',5'-pentachlorobiphenyl co-treated with 2,2',3',4,4',5-hexachlorobiphenyl co-treated with 2,4,5,2',4',5'-hexachlorobiphenyl co-treated with PCB 180] results in increased expression of CENPI mRNA (PMID 25510870)
- [the compound co-treated with 2,5,2',5'-tetrachlorobiphenyl co-treated with 2,4,5,2',5'-pentachlorobiphenyl co-treated with 2,2',3',4,4',5-hexachlorobiphenyl co-treated with 2,4,5,2',4',5'-hexachlorobiphenyl co-treated with PCB 180] results in increased expression of CENPK mRNA (PMID 25510870)
- [the compound co-treated with 2,5,2',5'-tetrachlorobiphenyl co-treated with 2,4,5,2',5'-pentachlorobiphenyl co-treated with 2,2',3',4,4',5-hexachlorobiphenyl co-treated with 2,4,5,2',4',5'-hexachlorobiphenyl co-treated with PCB 180] results in increased expression of CENPM mRNA (PMID 25510870)
- [the compound co-treated with 2,5,2',5'-tetrachlorobiphenyl co-treated with 2,4,5,2',5'-pentachlorobiphenyl co-treated with 2,2',3',4,4',5-hexachlorobiphenyl co-treated with 2,4,5,2',4',5'-hexachlorobiphenyl co-treated with PCB 180] results in increased expression of CENPN mRNA (PMID 25510870)
- [the compound co-treated with 2,5,2',5'-tetrachlorobiphenyl co-treated with 2,4,5,2',5'-pentachlorobiphenyl co-treated with 2,2',3',4,4',5-hexachlorobiphenyl co-treated with 2,4,5,2',4',5'-hexachlorobiphenyl co-treated with PCB 180] results in increased expression of CENPP mRNA (PMID 25510870)
- [the compound co-treated with 2,5,2',5'-tetrachlorobiphenyl co-treated with 2,4,5,2',5'-pentachlorobiphenyl co-treated with 2,2',3',4,4',5-hexachlorobiphenyl co-treated with 2,4,5,2',4',5'-hexachlorobiphenyl co-treated with PCB 180] results in decreased expression of CENPS mRNA (PMID 25510870)
- [the compound co-treated with 2,5,2',5'-tetrachlorobiphenyl co-treated with 2,4,5,2',5'-pentachlorobiphenyl co-treated with 2,2',3',4,4',5-hexachlorobiphenyl co-treated with 2,4,5,2',4',5'-hexachlorobiphenyl co-treated with PCB 180] results in increased expression of CENPU mRNA (PMID 25510870)
- [the compound co-treated with 2,5,2',5'-tetrachlorobiphenyl co-treated with 2,4,5,2',5'-pentachlorobiphenyl co-treated with 2,2',3',4,4',5-hexachlorobiphenyl co-treated with 2,4,5,2',4',5'-hexachlorobiphenyl co-treated with PCB 180] results in increased expression of CEP164 mRNA (PMID 25510870)
- [the compound co-treated with 2,5,2',5'-tetrachlorobiphenyl co-treated with 2,4,5,2',5'-pentachlorobiphenyl co-treated with 2,2',3',4,4',5-hexachlorobiphenyl co-treated with 2,4,5,2',4',5'-hexachlorobiphenyl co-treated with PCB 180] results in decreased expression of CEP295 mRNA (PMID 25510870)
- [the compound co-treated with 2,5,2',5'-tetrachlorobiphenyl co-treated with 2,4,5,2',5'-pentachlorobiphenyl co-treated with 2,2',3',4,4',5-hexachlorobiphenyl co-treated with 2,4,5,2',4',5'-hexachlorobiphenyl co-treated with PCB 180] results in increased expression of CEP55 mRNA (PMID 25510870)
- [the compound co-treated with 2,5,2',5'-tetrachlorobiphenyl co-treated with 2,4,5,2',5'-pentachlorobiphenyl co-treated with 2,2',3',4,4',5-hexachlorobiphenyl co-treated with 2,4,5,2',4',5'-hexachlorobiphenyl co-treated with PCB 180] results in decreased expression of CERS3 mRNA (PMID 25510870)
- [the compound co-treated with 2,5,2',5'-tetrachlorobiphenyl co-treated with 2,4,5,2',5'-pentachlorobiphenyl co-treated with 2,2',3',4,4',5-hexachlorobiphenyl co-treated with 2,4,5,2',4',5'-hexachlorobiphenyl co-treated with PCB 180] results in decreased expression of CES1E mRNA (PMID 25510870)
- [the compound co-treated with 2,5,2',5'-tetrachlorobiphenyl co-treated with 2,4,5,2',5'-pentachlorobiphenyl co-treated with 2,2',3',4,4',5-hexachlorobiphenyl co-treated with 2,4,5,2',4',5'-hexachlorobiphenyl co-treated with PCB 180] results in decreased expression of CFC1 mRNA (PMID 25510870)
- [the compound co-treated with 2,5,2',5'-tetrachlorobiphenyl co-treated with 2,4,5,2',5'-pentachlorobiphenyl co-treated with 2,2',3',4,4',5-hexachlorobiphenyl co-treated with 2,4,5,2',4',5'-hexachlorobiphenyl co-treated with PCB 180] results in increased expression of CHAF1A mRNA (PMID 25510870)
- [the compound co-treated with 2,5,2',5'-tetrachlorobiphenyl co-treated with 2,4,5,2',5'-pentachlorobiphenyl co-treated with 2,2',3',4,4',5-hexachlorobiphenyl co-treated with 2,4,5,2',4',5'-hexachlorobiphenyl co-treated with PCB 180] results in increased expression of CHAF1B mRNA (PMID 25510870)
- [the compound co-treated with 2,5,2',5'-tetrachlorobiphenyl co-treated with 2,4,5,2',5'-pentachlorobiphenyl co-treated with 2,2',3',4,4',5-hexachlorobiphenyl co-treated with 2,4,5,2',4',5'-hexachlorobiphenyl co-treated with PCB 180] results in decreased expression of CHN2 mRNA (PMID 25510870)
- [the compound co-treated with 2,5,2',5'-tetrachlorobiphenyl co-treated with 2,4,5,2',5'-pentachlorobiphenyl co-treated with 2,2',3',4,4',5-hexachlorobiphenyl co-treated with 2,4,5,2',4',5'-hexachlorobiphenyl co-treated with PCB 180] results in increased expression of CHRM1 mRNA (PMID 25510870)
- [the compound co-treated with 2,5,2',5'-tetrachlorobiphenyl co-treated with 2,4,5,2',5'-pentachlorobiphenyl co-treated with 2,2',3',4,4',5-hexachlorobiphenyl co-treated with 2,4,5,2',4',5'-hexachlorobiphenyl co-treated with PCB 180] results in decreased expression of CHRNA10 mRNA (PMID 25510870)
- [the compound co-treated with 2,5,2',5'-tetrachlorobiphenyl co-treated with 2,4,5,2',5'-pentachlorobiphenyl co-treated with 2,2',3',4,4',5-hexachlorobiphenyl co-treated with 2,4,5,2',4',5'-hexachlorobiphenyl co-treated with PCB 180] results in increased expression of CHRNA3 mRNA (PMID 25510870)
- [the compound co-treated with 2,5,2',5'-tetrachlorobiphenyl co-treated with 2,4,5,2',5'-pentachlorobiphenyl co-treated with 2,2',3',4,4',5-hexachlorobiphenyl co-treated with 2,4,5,2',4',5'-hexachlorobiphenyl co-treated with PCB 180] results in increased expression of CHST15 mRNA (PMID 25510870)
- [the compound co-treated with 2,5,2',5'-tetrachlorobiphenyl co-treated with 2,4,5,2',5'-pentachlorobiphenyl co-treated with 2,2',3',4,4',5-hexachlorobiphenyl co-treated with 2,4,5,2',4',5'-hexachlorobiphenyl co-treated with PCB 180] results in decreased expression of CHURC1 mRNA (PMID 25510870)
- [the compound co-treated with 2,5,2',5'-tetrachlorobiphenyl co-treated with 2,4,5,2',5'-pentachlorobiphenyl co-treated with 2,2',3',4,4',5-hexachlorobiphenyl co-treated with 2,4,5,2',4',5'-hexachlorobiphenyl co-treated with PCB 180] results in decreased expression of CILP mRNA (PMID 25510870)
- [the compound co-treated with 2,5,2',5'-tetrachlorobiphenyl co-treated with 2,4,5,2',5'-pentachlorobiphenyl co-treated with 2,2',3',4,4',5-hexachlorobiphenyl co-treated with 2,4,5,2',4',5'-hexachlorobiphenyl co-treated with PCB 180] results in increased expression of CISH mRNA (PMID 25510870)
- [the compound co-treated with 2,5,2',5'-tetrachlorobiphenyl co-treated with 2,4,5,2',5'-pentachlorobiphenyl co-treated with 2,2',3',4,4',5-hexachlorobiphenyl co-treated with 2,4,5,2',4',5'-hexachlorobiphenyl co-treated with PCB 180] results in increased expression of CKAP2 mRNA (PMID 25510870)
- [the compound co-treated with 2,5,2',5'-tetrachlorobiphenyl co-treated with 2,4,5,2',5'-pentachlorobiphenyl co-treated with 2,2',3',4,4',5-hexachlorobiphenyl co-treated with 2,4,5,2',4',5'-hexachlorobiphenyl co-treated with PCB 180] results in increased expression of CKAP2L mRNA (PMID 25510870)
- [the compound co-treated with 2,5,2',5'-tetrachlorobiphenyl co-treated with 2,4,5,2',5'-pentachlorobiphenyl co-treated with 2,2',3',4,4',5-hexachlorobiphenyl co-treated with 2,4,5,2',4',5'-hexachlorobiphenyl co-treated with PCB 180] results in increased expression of CKAP4 mRNA (PMID 25510870)
- [the compound co-treated with 2,5,2',5'-tetrachlorobiphenyl co-treated with 2,4,5,2',5'-pentachlorobiphenyl co-treated with 2,2',3',4,4',5-hexachlorobiphenyl co-treated with 2,4,5,2',4',5'-hexachlorobiphenyl co-treated with PCB 180] results in increased expression of CKLF mRNA (PMID 25510870)
- [the compound co-treated with 2,5,2',5'-tetrachlorobiphenyl co-treated with 2,4,5,2',5'-pentachlorobiphenyl co-treated with 2,2',3',4,4',5-hexachlorobiphenyl co-treated with 2,4,5,2',4',5'-hexachlorobiphenyl co-treated with PCB 180] results in increased expression of CKS2 mRNA (PMID 25510870)
- [the compound co-treated with 2,5,2',5'-tetrachlorobiphenyl co-treated with 2,4,5,2',5'-pentachlorobiphenyl co-treated with 2,2',3',4,4',5-hexachlorobiphenyl co-treated with 2,4,5,2',4',5'-hexachlorobiphenyl co-treated with PCB 180] results in decreased expression of CLDN2 mRNA (PMID 25510870)
- [the compound co-treated with 2,5,2',5'-tetrachlorobiphenyl co-treated with 2,4,5,2',5'-pentachlorobiphenyl co-treated with 2,2',3',4,4',5-hexachlorobiphenyl co-treated with 2,4,5,2',4',5'-hexachlorobiphenyl co-treated with PCB 180] results in decreased expression of CLDN4 mRNA (PMID 25510870)
- [the compound co-treated with 2,5,2',5'-tetrachlorobiphenyl co-treated with 2,4,5,2',5'-pentachlorobiphenyl co-treated with 2,2',3',4,4',5-hexachlorobiphenyl co-treated with 2,4,5,2',4',5'-hexachlorobiphenyl co-treated with PCB 180] results in increased expression of CLEC12B mRNA (PMID 25510870)
- [the compound co-treated with 2,5,2',5'-tetrachlorobiphenyl co-treated with 2,4,5,2',5'-pentachlorobiphenyl co-treated with 2,2',3',4,4',5-hexachlorobiphenyl co-treated with 2,4,5,2',4',5'-hexachlorobiphenyl co-treated with PCB 180] results in increased expression of CLEC5A mRNA (PMID 25510870)
- [the compound co-treated with 2,5,2',5'-tetrachlorobiphenyl co-treated with 2,4,5,2',5'-pentachlorobiphenyl co-treated with 2,2',3',4,4',5-hexachlorobiphenyl co-treated with 2,4,5,2',4',5'-hexachlorobiphenyl co-treated with PCB 180] results in increased expression of CLEC7A mRNA (PMID 25510870)
- [the compound co-treated with 2,5,2',5'-tetrachlorobiphenyl co-treated with 2,4,5,2',5'-pentachlorobiphenyl co-treated with 2,2',3',4,4',5-hexachlorobiphenyl co-treated with 2,4,5,2',4',5'-hexachlorobiphenyl co-treated with PCB 180] results in increased expression of CLHC1 mRNA (PMID 25510870)
- [the compound co-treated with 2,5,2',5'-tetrachlorobiphenyl co-treated with 2,4,5,2',5'-pentachlorobiphenyl co-treated with 2,2',3',4,4',5-hexachlorobiphenyl co-treated with 2,4,5,2',4',5'-hexachlorobiphenyl co-treated with PCB 180] results in increased expression of CLMP mRNA (PMID 25510870)
- [the compound co-treated with 2,5,2',5'-tetrachlorobiphenyl co-treated with 2,4,5,2',5'-pentachlorobiphenyl co-treated with 2,2',3',4,4',5-hexachlorobiphenyl co-treated with 2,4,5,2',4',5'-hexachlorobiphenyl co-treated with PCB 180] results in decreased expression of CLRN2 mRNA (PMID 25510870)
- [the compound co-treated with 2,5,2',5'-tetrachlorobiphenyl co-treated with 2,4,5,2',5'-pentachlorobiphenyl co-treated with 2,2',3',4,4',5-hexachlorobiphenyl co-treated with 2,4,5,2',4',5'-hexachlorobiphenyl co-treated with PCB 180] results in decreased expression of CLRN3 mRNA (PMID 25510870)
- [the compound co-treated with 2,5,2',5'-tetrachlorobiphenyl co-treated with 2,4,5,2',5'-pentachlorobiphenyl co-treated with 2,2',3',4,4',5-hexachlorobiphenyl co-treated with 2,4,5,2',4',5'-hexachlorobiphenyl co-treated with PCB 180] results in increased expression of CLSPN mRNA (PMID 25510870)
- [the compound co-treated with 2,5,2',5'-tetrachlorobiphenyl co-treated with 2,4,5,2',5'-pentachlorobiphenyl co-treated with 2,2',3',4,4',5-hexachlorobiphenyl co-treated with 2,4,5,2',4',5'-hexachlorobiphenyl co-treated with PCB 180] results in decreased expression of CMA1 mRNA (PMID 25510870)
- [the compound co-treated with 2,5,2',5'-tetrachlorobiphenyl co-treated with 2,4,5,2',5'-pentachlorobiphenyl co-treated with 2,2',3',4,4',5-hexachlorobiphenyl co-treated with 2,4,5,2',4',5'-hexachlorobiphenyl co-treated with PCB 180] results in decreased expression of CMPK2 mRNA (PMID 25510870)
- [the compound co-treated with 2,5,2',5'-tetrachlorobiphenyl co-treated with 2,4,5,2',5'-pentachlorobiphenyl co-treated with 2,2',3',4,4',5-hexachlorobiphenyl co-treated with 2,4,5,2',4',5'-hexachlorobiphenyl co-treated with PCB 180] results in decreased expression of CNNM3 mRNA (PMID 25510870)
- [the compound co-treated with 2,5,2',5'-tetrachlorobiphenyl co-treated with 2,4,5,2',5'-pentachlorobiphenyl co-treated with 2,2',3',4,4',5-hexachlorobiphenyl co-treated with 2,4,5,2',4',5'-hexachlorobiphenyl co-treated with PCB 180] results in increased expression of CNPY1 mRNA (PMID 25510870)
- [the compound co-treated with 2,5,2',5'-tetrachlorobiphenyl co-treated with 2,4,5,2',5'-pentachlorobiphenyl co-treated with 2,2',3',4,4',5-hexachlorobiphenyl co-treated with 2,4,5,2',4',5'-hexachlorobiphenyl co-treated with PCB 180] results in decreased expression of CNTLN mRNA (PMID 25510870)
- [the compound co-treated with 2,5,2',5'-tetrachlorobiphenyl co-treated with 2,4,5,2',5'-pentachlorobiphenyl co-treated with 2,2',3',4,4',5-hexachlorobiphenyl co-treated with 2,4,5,2',4',5'-hexachlorobiphenyl co-treated with PCB 180] results in increased expression of CNTN2 mRNA (PMID 25510870)
- [the compound co-treated with 2,5,2',5'-tetrachlorobiphenyl co-treated with 2,4,5,2',5'-pentachlorobiphenyl co-treated with 2,2',3',4,4',5-hexachlorobiphenyl co-treated with 2,4,5,2',4',5'-hexachlorobiphenyl co-treated with PCB 180] results in decreased expression of CNTN4 mRNA (PMID 25510870)
- [the compound co-treated with 2,5,2',5'-tetrachlorobiphenyl co-treated with 2,4,5,2',5'-pentachlorobiphenyl co-treated with 2,2',3',4,4',5-hexachlorobiphenyl co-treated with 2,4,5,2',4',5'-hexachlorobiphenyl co-treated with PCB 180] results in decreased expression of CNTNAP2 mRNA (PMID 25510870)
- [the compound co-treated with 2,5,2',5'-tetrachlorobiphenyl co-treated with 2,4,5,2',5'-pentachlorobiphenyl co-treated with 2,2',3',4,4',5-hexachlorobiphenyl co-treated with 2,4,5,2',4',5'-hexachlorobiphenyl co-treated with PCB 180] results in decreased expression of CNTNAP5B mRNA (PMID 25510870)
- [the compound co-treated with 2,5,2',5'-tetrachlorobiphenyl co-treated with 2,4,5,2',5'-pentachlorobiphenyl co-treated with 2,2',3',4,4',5-hexachlorobiphenyl co-treated with 2,4,5,2',4',5'-hexachlorobiphenyl co-treated with PCB 180] results in increased expression of CNTRL mRNA (PMID 25510870)
- [the compound co-treated with 2,5,2',5'-tetrachlorobiphenyl co-treated with 2,4,5,2',5'-pentachlorobiphenyl co-treated with 2,2',3',4,4',5-hexachlorobiphenyl co-treated with 2,4,5,2',4',5'-hexachlorobiphenyl co-treated with PCB 180] results in increased expression of CNTROB mRNA (PMID 25510870)
- [the compound co-treated with 2,5,2',5'-tetrachlorobiphenyl co-treated with 2,4,5,2',5'-pentachlorobiphenyl co-treated with 2,2',3',4,4',5-hexachlorobiphenyl co-treated with 2,4,5,2',4',5'-hexachlorobiphenyl co-treated with PCB 180] results in decreased expression of COA5 mRNA (PMID 25510870)
- [the compound co-treated with 2,5,2',5'-tetrachlorobiphenyl co-treated with 2,4,5,2',5'-pentachlorobiphenyl co-treated with 2,2',3',4,4',5-hexachlorobiphenyl co-treated with 2,4,5,2',4',5'-hexachlorobiphenyl co-treated with PCB 180] results in decreased expression of COCH mRNA (PMID 25510870)
- [the compound co-treated with 2,5,2',5'-tetrachlorobiphenyl co-treated with 2,4,5,2',5'-pentachlorobiphenyl co-treated with 2,2',3',4,4',5-hexachlorobiphenyl co-treated with 2,4,5,2',4',5'-hexachlorobiphenyl co-treated with PCB 180] results in increased expression of COG5 mRNA (PMID 25510870)
- [the compound co-treated with 2,5,2',5'-tetrachlorobiphenyl co-treated with 2,4,5,2',5'-pentachlorobiphenyl co-treated with 2,2',3',4,4',5-hexachlorobiphenyl co-treated with 2,4,5,2',4',5'-hexachlorobiphenyl co-treated with PCB 180] results in increased expression of COG7 mRNA (PMID 25510870)
- [the compound co-treated with 2,5,2',5'-tetrachlorobiphenyl co-treated with 2,4,5,2',5'-pentachlorobiphenyl co-treated with 2,2',3',4,4',5-hexachlorobiphenyl co-treated with 2,4,5,2',4',5'-hexachlorobiphenyl co-treated with PCB 180] results in increased expression of COL11A1 mRNA (PMID 25510870)
- [the compound co-treated with 2,5,2',5'-tetrachlorobiphenyl co-treated with 2,4,5,2',5'-pentachlorobiphenyl co-treated with 2,2',3',4,4',5-hexachlorobiphenyl co-treated with 2,4,5,2',4',5'-hexachlorobiphenyl co-treated with PCB 180] results in decreased expression of COL12A1 mRNA (PMID 25510870)
- [the compound co-treated with 2,5,2',5'-tetrachlorobiphenyl co-treated with 2,4,5,2',5'-pentachlorobiphenyl co-treated with 2,2',3',4,4',5-hexachlorobiphenyl co-treated with 2,4,5,2',4',5'-hexachlorobiphenyl co-treated with PCB 180] results in decreased expression of COL24A1 mRNA (PMID 25510870)
- [the compound co-treated with 2,5,2',5'-tetrachlorobiphenyl co-treated with 2,4,5,2',5'-pentachlorobiphenyl co-treated with 2,2',3',4,4',5-hexachlorobiphenyl co-treated with 2,4,5,2',4',5'-hexachlorobiphenyl co-treated with PCB 180] results in increased expression of COL6A3 mRNA (PMID 25510870)
- [the compound co-treated with 2,5,2',5'-tetrachlorobiphenyl co-treated with 2,4,5,2',5'-pentachlorobiphenyl co-treated with 2,2',3',4,4',5-hexachlorobiphenyl co-treated with 2,4,5,2',4',5'-hexachlorobiphenyl co-treated with PCB 180] results in decreased expression of COPS9 mRNA (PMID 25510870)
- [the compound co-treated with 2,5,2',5'-tetrachlorobiphenyl co-treated with 2,4,5,2',5'-pentachlorobiphenyl co-treated with 2,2',3',4,4',5-hexachlorobiphenyl co-treated with 2,4,5,2',4',5'-hexachlorobiphenyl co-treated with PCB 180] results in decreased expression of COPZ2 mRNA (PMID 25510870)
- [the compound co-treated with 2,5,2',5'-tetrachlorobiphenyl co-treated with 2,4,5,2',5'-pentachlorobiphenyl co-treated with 2,2',3',4,4',5-hexachlorobiphenyl co-treated with 2,4,5,2',4',5'-hexachlorobiphenyl co-treated with PCB 180] results in decreased expression of CORO2A mRNA (PMID 25510870)

Compound: 2,4,4'-trichlorobiphenyl (MeSH C081766)
